Automatic matches of the figure's words to Homo sapiens gene names (unchecked): MKI67, ARHGEF3, TRIM24, DSN1, RORC, PRR14, INCENP, HNF4A, CKM, RORA, TAOK3, TMF1, SPATA6, STAT3, FER, BPGM, LEPR, ADIPOR2, POFUT1

Caption: Altered genes in p85α−/− cells after SCF stimulation were analyzed by IPA software to analyze their closely associated gene network. Significantly altered cell growth related genes in p85α−/− MCp's in response to SCF stimulation were indicated.
Paper: Class IA PI3Kinase Regulatory Subunit, p85α, Mediates Mast Cell Development through Regulation of Growth and Survival Related Genes. Subha Krishnan, et al. PLoS One. 2012;7(1):e28979. PMC3251560, Figure 7
Pathway figure: Class IA PI3Kinase Regulatory Subunit, p85A, Mediates Mast Cell Development through Regulation of Growth and Survival Related Genes
